Proteasomal Pup-dependent pathway in Kocuria rhizophila (strain ATCC 9341 / DSM 348 / NBRC 103217 / DC2201)

Class: Protein degradation

Member: Pup--protein ligase, gene pafA (KRH_13850), UniProt B2GIN9, EC 6.3.1.19
  ATP + [prokaryotic ubiquitin-like protein]-L-glutamate + [protein]-L-lysine = ADP + phosphate + N(6)-([prokaryotic ubiquitin-like protein]-gamma-L-glutamyl)-[protein]-L-lysine.
  Evidence for the pathway: by sequence model
Member: Prokaryotic ubiquitin-like protein Pup, gene pup (KRH_13860), UniProt B2GIP0
  Function: Protein modifier that is covalently attached to lysine residues of substrate proteins, thereby targeting them for proteasomal degradation. The tagging system is termed pupylation.
  Evidence for the pathway: by sequence model
